The TMEM106 (TMEM106) Family (TC 9.B.23)

Transporter Classification Database family. Class 9: Incompletely Characterized Transport Systems; subclass 9.B: Putative transport proteins. 15 transport systems.

9.B.23.1.1  TMEM106B (transmembrane protein 106B) plays an integral role in microglia and oligodendrocyte function (Lok and Kwok 2021). It is of 274 aas with 1 or 2 TMSs. It is involved in several diseases and is linked to cell death (see family description) (Nicholson and Rademakers 2016). It exerts its effects on FTLD-TDP disease risk through alterations in lysosomal pathways, and TMEM106B and C9orf72 may interact in FTLD-TDP pathophysiology (Busch et al. 2016). Loss of TMEM106B exacerbates C9ALS/FTD DPR pathology by disrupting autophagosome maturation (Bauer et al. 2022). The TMEM106B core deposition associates with TDP-43 pathology and is increased in risk SNP carriers for frontotemporal dementia (Marks et al. 2024).
  Example: TMEM106B of Homo sapiens
  Protein: TMEM106B (Q9NUM4) - Transmembrane protein 106B - Homo sapiens (Human) - 1 TMS - Late endosome membrane / Single-pass type II membrane protein

9.B.23.1.2  Putative serine endopeptidase (DUF1356) of 466 aas and 2 - 5 TMSs.
  Example: Putative endopeptidase of Chlorella variabilis (Green alga)
  Protein: CHLNCDRAFT_136720 (E1ZKX7) - Uncharacterized protein - Chlorella variabilis (Green alga) - 1 TMS

9.B.23.1.3  Uncharacterized protein of 248 aas and 1 TMS.
  Example: UP of Chlamydomonas reinhardtii (Chlamydomonas smithii)
  Protein: A8I657 - Predicted protein - Chlamydomonas reinhardtii

9.B.23.1.4  TMEM106C of 250 aas and 2 TMSs. TMEM106C contributes to the malignant characteristics and poor prognosis of hepatocellular carcinoma (HCC) (Duan et al. 2021). TMEM106C is overexpressed in HCC, and its inhibition suppresses the proliferation and metastasis of HCC. Upregulation of TMEM106C correlated with sex, tumor stage, tumor grade and prognosis. Overexpression of TMEM106C was linked to functional networks involving organelle fission and cell cycle signaling pathways (Duan et al. 2021).
  Example: TMEM23C of Homo sapiens
  Protein: TMEM106C (Q9BVX2) - Transmembrane protein 106C - Homo sapiens (Human) - 2 TMS - Endoplasmic reticulum membrane / Multi-pass membrane protein

9.B.23.1.5  TMEM106A of 262 aas and 2 separated but fairly central TMSs. See paragraph 3 in the family description for details of studies and references.
  Example: TMEM106A of Homo sapiens
  Protein: TMEM106A (Q96A25) - Transmembrane protein 106A - Homo sapiens (Human) - 1 TMS - Cell membrane / Single-pass membrane protein

9.B.23.1.6  TMEM106A of 245 aas and 1 central TMS.
  Example: TMEM106A of Echinococcus granulosus
  Protein: EGR_04757 (W6UFX4) - Transmembrane protein 106A - Echinococcus granulosus (Hydatid tapeworm) - 1 TMS

9.B.23.3.1  Late embryogenesis abundant (LEA) hydroxyproline-rich glycoprotein family isoform 1 of 250 aas and 1 TMS.
  Example: LEA protein of Morus notabilis
  Protein: W9QGI4 - Uncharacterized protein - Morus notabilis - 1 TMS

9.B.23.3.2  Uncharacterized protein of 226 aas and 1 TMS
  Example: UP of Prunus persica (Peach) (Amygdalus persica)
  Protein: M5VQY3 - Uncharacterized protein - Prunus persica (Peach) - 1 TMS

9.B.23.3.3  Uncharacterized protein of 221 aas and 1 TMS.
  Example: UP of Ricinus communis (Castor bean)
  Protein: B9RCI8 - Uncharacterized protein - Ricinus communis (Castor bean) - 1 TMS

9.B.23.4.1  Uncharacterized protein of 256 aas and 1 TMS.
  Example: UP OF Populus trichocarpa (Western balsam poplar) (Populus balsamifera subsp. trichocarpa)
  Protein: U5FWZ7 - Uncharacterized protein - Populus trichocarpa (Western balsam poplar) - 1 TMS

9.B.23.4.2  Uncharacterized protein of 641 aas and 1 TMS. The C-terminal domain (residues 180 - end) is homologous to TMEM106 proteins while the N-terminus (residues 181 - 170 is proline-rich and is homologous to members of the late embryogenesis abundant (LEA) hydroxyproline-rich glycoprotein family.
  Example: UP of Setaria italica (Foxtail millet) (Panicum italicum)
  Protein: K3XFH1 - Uncharacterized protein - Setaria italica (Foxtail millet) - 1 TMS

9.B.23.4.3  NDR1/HIN1-like (NHL) protein of 238 aas with 1 huge TMS.
  Example: NHL protein of Drosera capensis
  Protein: KAL9256047.1 - NDR1/HIN1-like protein - Drosera capensis - 2 TMS

9.B.23.4.4  Ndr1/hin1-like (NHL) protein of 454 aas and 1 huge TMS.
  Example: NHL of Anaeramoeba ignava
  Protein: KAJ5072661.1 - ndr1/hin1-like protein - Anaeramoeba ignava - 1 TMS

9.B.23.4.5  NDR1/HIN1-like (NHL) protein of 210 aas and 1 huge TMS.
  Example: NHL protein of Vitis vinifera
  Protein: NP_001267966.2 - NDR1/HIN1-like protein - Vitis vinifera - 3 TMS

9.B.23.4.6  NDR1/HIN1-like (NHL) protein of 246 aas with 1 huge TMS.
  Example: NHL of Vigna angularis
  Protein: KAG2410504.1 - NDR1/HIN1-like protein - Vigna angularis - 1 TMS